Organism: Homo sapiens

Receptors in cell-cell communication lists:
RPSA (Small ribosomal subunit protein uS2): listed by Baccin 2019 (via LIANA), CellTalkDB, Cellinker (via LIANA), ConnectomeDB2025, EMBRACE (via LIANA), LIANA consensus, LRdb, NicheNet v1, NicheNet v2, OmniPath ligrecextra, Ramilowski 2015, connectomeDB2020, iTALK; secreted ligand; literature supported; stimulation; PMID 2970671
ITGA1 (Integrin alpha-1): listed by CellTalkDB, ConnectomeDB2025, EMBRACE (via LIANA), LIANA consensus, LRdb, NicheNet v1, NicheNet v2, OmniPath ligrecextra, Ramilowski 2015, connectomeDB2020, iTALK; secreted ligand; inferred from the human pair; literature supported; predicted; PMID 9688542
ITGA7 (Integrin alpha-7): listed by CellTalkDB, ConnectomeDB2025, EMBRACE (via LIANA), HPMR (via LIANA), LRdb, NicheNet v1, NicheNet v2, OmniPath ligrecextra, Ramilowski 2015, connectomeDB2020, iTALK; secreted ligand; literature supported; stimulation; PMID 11278916, 16413178
ITGB1 (Integrin beta-1): listed by CellTalkDB, ConnectomeDB2025, EMBRACE (via LIANA), HPMR (via LIANA), LRdb, NicheNet v1, NicheNet v2, OmniPath ligrecextra, Ramilowski 2015, connectomeDB2020, iTALK; secreted ligand; literature supported; PMID 26198319, 32196115, 11278916, 9688542, 16413178, 10842354
ITGB8 (Integrin beta-8): listed by CellTalkDB, ConnectomeDB2025, EMBRACE (via LIANA), HPMR (via LIANA), LRdb, NicheNet v1, NicheNet v2, OmniPath ligrecextra, Ramilowski 2015, connectomeDB2020, iTALK; secreted ligand; inferred from the human pair; literature supported; stimulation; PMID 7542940
ITGA2 (Integrin alpha-2): listed by CellTalkDB, ConnectomeDB2025, EMBRACE (via LIANA), LRdb, NicheNet v1, NicheNet v2, OmniPath ligrecextra, Ramilowski 2015, connectomeDB2020, iTALK; secreted ligand; inferred from the human pair; literature supported; predicted; stimulation; PMID 9688542
ITGA6 (Integrin alpha-6): listed by CellTalkDB, ConnectomeDB2025, EMBRACE (via LIANA), HPMR (via LIANA), LRdb, NicheNet v1, NicheNet v2, OmniPath ligrecextra, Ramilowski 2015, iTALK; putative; predicted; PMID 32196115, 12123670, 7699012, 7721947, 10842354
ITGB4 (Integrin beta-4): listed by CellTalkDB, ConnectomeDB2025, EMBRACE (via LIANA), HPMR (via LIANA), LRdb, NicheNet v1, NicheNet v2, OmniPath ligrecextra, Ramilowski 2015, iTALK; putative; PMID 32196115, 7699012, 7721947, 10842354
NT5E (5'-nucleotidase): listed by Baccin 2019 (via LIANA), CellTalkDB, Cellinker (via LIANA), EMBRACE (via LIANA), LIANA consensus, LRdb, NicheNet v2, OmniPath ligrecextra, Ramilowski 2015, iTALK; literature supported; PMID 10470109
TMPRSS6 (Transmembrane protease serine 6): listed by Baccin 2019 (via LIANA), CellTalkDB, Cellinker (via LIANA), EMBRACE (via LIANA), LRdb, NicheNet v2, OmniPath ligrecextra, Ramilowski 2015, iTALK; literature supported; PMID 26198319, 32196115, 12149247
GPC1 (Glypican-1): listed by CellTalkDB, EMBRACE (via LIANA), LIANA consensus, LRdb, NicheNet v1, OmniPath ligrecextra, Ramilowski 2015, iTALK; putative; predicted; PMID 32196115
ITGA3 (Integrin alpha-3): listed by CellTalkDB, EMBRACE (via LIANA), LRdb, NicheNet v1, NicheNet v2, OmniPath ligrecextra, Ramilowski 2015, iTALK; putative; stimulation; PMID 32196115
SDC2 (Syndecan-2): listed by CellTalkDB, EMBRACE (via LIANA), LIANA consensus, LRdb, NicheNet v1, OmniPath ligrecextra, Ramilowski 2015, iTALK; putative; predicted; PMID 32196115
SDC4 (Syndecan-4): listed by CellTalkDB, EMBRACE (via LIANA), LIANA consensus, LRdb, NicheNet v1, OmniPath ligrecextra, Ramilowski 2015, iTALK; putative; predicted; PMID 32196115
DAG1 (Dystroglycan 1): listed by CellChatDB (via LIANA), CellChatDB v2, ConnectomeDB2025, LIANA consensus, NicheNet v1, NicheNet v2, OmniPath ligrecextra; LAMININ signalling; ecm-receptor; KEGG: hsa04512; inferred from the human pair; predicted; stimulation; PMID 10207021, 16709410, 11798066, 7925941
CD44 (CD44 antigen): listed by CellChatDB (via LIANA), CellChatDB v2, LIANA consensus, NicheNet v1, NicheNet v2, OmniPath ligrecextra; LAMININ signalling; ecm-receptor; KEGG: hsa04512; stimulation
ITGA2+ITGB1: listed by CellChatDB (via LIANA), CellChatDB v2, Cellinker (via LIANA), LIANA consensus, OmniPath ligrecextra; LAMININ signalling; ecm-receptor; KEGG: hsa04512; PMID 9688542
ITGA7+ITGB1: listed by CellChatDB (via LIANA), CellChatDB v2, Cellinker (via LIANA), LIANA consensus, OmniPath ligrecextra; LAMININ signalling; ecm-receptor; KEGG: hsa04512; PMID 11278916
ITGA9+ITGB1: listed by CellChatDB (via LIANA), CellChatDB v2, Cellinker (via LIANA), LIANA consensus, OmniPath ligrecextra; LAMININ signalling; ecm-receptor; KEGG: hsa04512; PMID 9688542, 11278916
ITGAV+ITGB8: listed by CellChatDB (via LIANA), CellChatDB v2, Cellinker (via LIANA), LIANA consensus, OmniPath ligrecextra; LAMININ signalling; ecm-receptor; KEGG: hsa04512; PMID 7542940
SV2A (Synaptic vesicle glycoprotein 2A): listed by CellChatDB (via LIANA), CellChatDB v2, NicheNet v1, NicheNet v2, OmniPath ligrecextra; LAMININ signalling; ecm-receptor; KEGG: hsa04512; stimulation
ITGA3+ITGB1: listed by CellChatDB (via LIANA), CellChatDB v2, LIANA consensus, OmniPath ligrecextra; LAMININ signalling; ecm-receptor; KEGG: hsa04512
ITGA6+ITGB1: listed by CellChatDB (via LIANA), CellChatDB v2, LIANA consensus, OmniPath ligrecextra; LAMININ signalling; ecm-receptor; KEGG: hsa04512
ITGA6+ITGB4: listed by CellChatDB (via LIANA), CellChatDB v2, LIANA consensus, OmniPath ligrecextra; LAMININ signalling; ecm-receptor; KEGG: hsa04512
ITGA1+ITGB1: listed by CellChatDB (via LIANA), CellChatDB v2, Cellinker (via LIANA); LAMININ signalling; ecm-receptor; KEGG: hsa04512
SV2B (Synaptic vesicle glycoprotein 2B): listed by CellChatDB (via LIANA), CellChatDB v2, OmniPath ligrecextra; LAMININ signalling; ecm-receptor; KEGG: hsa04512; stimulation
SV2C (Synaptic vesicle glycoprotein 2C): listed by CellChatDB (via LIANA), CellChatDB v2, OmniPath ligrecextra; LAMININ signalling; ecm-receptor; KEGG: hsa04512; stimulation
ITGA9 (Integrin alpha-9): listed by NicheNet v1, NicheNet v2
ITGAV (Integrin alpha-V): listed by NicheNet v1, NicheNet v2; predicted
A0A0C4DG17: listed by OmniPath ligrecextra; PMID 2970671
FAS (Tumor necrosis factor receptor superfamily member 6): listed by NicheNet v1; predicted
L1CAM (Neural cell adhesion molecule L1): listed by NicheNet v1; predicted
LIFR (Leukemia inhibitory factor receptor): listed by NicheNet v1; predicted
OSMR (Oncostatin-M-specific receptor subunit beta): listed by NicheNet v1; predicted
PTPRF (Receptor-type tyrosine-protein phosphatase F): listed by NicheNet v1; predicted
RPSAP58: listed by NicheNet v2

Ligand: LAMA1
Protein name: Laminin subunit alpha-1